unm_swuv6a (ZFIN:ZDB-GENE-150729-7)
GO-CAM causal activity model. Organism: Danio rerio.

Annotated activities:
- ZDB-GENE-150729-7 acts causally upstream of or within liver development [mutant phenotype: PMID 25824031]
- ZDB-GENE-150729-7 acts causally upstream of or within digestive tract development [mutant phenotype: PMID 25824031]